Organism: Marinomonas sp. (strain MWYL1)

Sub-pathway: CO(2) and NH(3) from urea (urease route)
Step 1 of 1: Urease subunit gamma, gene ureA (Mmwyl1_0954), UniProt A6VTV6, EC 3.5.1.5
  urea + 2 H2O + H(+) = hydrogencarbonate + 2 NH4(+) [RHEA:20557]
  Location: Cytoplasm
  Evidence for the pathway: by sequence model
Step 1 of 1: Urease subunit beta, gene ureB (Mmwyl1_0955), UniProt A6VTV7, EC 3.5.1.5
  urea + 2 H2O + H(+) = hydrogencarbonate + 2 NH4(+) [RHEA:20557]
  Location: Cytoplasm
  Evidence for the pathway: by sequence model
Step 1 of 1: Urease subunit alpha, gene ureC (Mmwyl1_0956), UniProt A6VTV8, EC 3.5.1.5
  urea + 2 H2O + H(+) = hydrogencarbonate + 2 NH4(+) [RHEA:20557]
  Cofactors: Ni cation
  Location: Cytoplasm
  Evidence for the pathway: by sequence model

Pathway: urea degradation (nitrogen metabolism) in Marinomonas sp. (strain MWYL1).
